Compound: Versiconal hemiacetal acetate
KEGG compound C20505

Properties
- Formula: C20H16O9
- Exact mass: 400.0794
- Mol weight: 400.33

Reactions
- Versiconol acetate + NADP+ <=> Versiconal hemiacetal acetate + NADPH + H+ (R10399, EC 1.1.1.353)
- Versiconal hemiacetal acetate + H2O <=> Versiconal + Acetate (R10401, EC 3.1.1.94)
- 1'-Hydroxyversicolorone + NADPH + H+ + Oxygen <=> Versiconal hemiacetal acetate + NADP+ + H2O (R10477)

Pathways
- Aflatoxin biosynthesis (map00254)
- Metabolic pathways (map01100)
- Biosynthesis of secondary metabolites (map01110)

Modules
- Aflatoxin biosynthesis, malonyl-CoA => aflatoxin B1 (M00937)

Cross-references
- PubChem: 172232254
